RHEA:22664: sinapoylglucose--sinapoylglucose O-sinapoyltransferase

Enzyme classification: EC 2.3.1.103, sinapoylglucose--sinapoylglucose O-sinapoyltransferase
Equation: 2 1-O-(trans-sinapoyl)-beta-D-glucose = 1,2-di-O-sinapoyl beta-D-glucose + D-glucose
Left side:
- 2 x 1-O-(trans-sinapoyl)-beta-D-glucose [1-O-sinapoyl-β-D-glucose]: CHEBI:16546; formula C17H22O10, charge 0; SMILES COc1cc(/C=C/C(=O)O[C@@H]2O[C@H](CO)[C@@H](O)[C@H](O)[C@H]2O)cc(OC)c1O
Right side:
- 1,2-di-O-sinapoyl beta-D-glucose [1,2-di-O-sinapoyl-β-D-glucose]: CHEBI:27993; formula C28H32O14, charge 0; SMILES COc1cc(/C=C/C(=O)O[C@@H]2O[C@H](CO)[C@@H](O)[C@H](O)[C@H]2OC(=O)/C=C/c2cc(OC)c(O)c(OC)c2)cc(OC)c1O
- D-glucose [D-glucopyranose]: CHEBI:4167; formula C6H12O6, charge 0; SMILES OC[C@H]1OC(O)[C@H](O)[C@@H](O)[C@@H]1O
Reaction SMILES (left to right): COC1=CC(/C=C/C(=O)O[C@@H]2O[C@H](CO)[C@@H](O)[C@H](O)[C@H]2O)=CC(OC)=C1O.COC1=CC(/C=C/C(=O)O[C@@H]2O[C@H](CO)[C@@H](O)[C@H](O)[C@H]2O)=CC(OC)=C1O>>COC1=CC(/C=C/C(=O)O[C@@H]2O[C@H](CO)[C@@H](O)[C@H](O)[C@H]2OC(=O)/C=C/C2=CC(OC)=C(O)C(OC)=C2)=CC(OC)=C1O.OC[C@H]1OC(O)[C@H](O)[C@@H](O)[C@@H]1O
Status: approved, chemically balanced.
Gene Ontology function: GO:0047158 sinapoylglucose-sinapoylglucose O-sinapoyltransferase activity
Cross-references: MetaCyc 2.3.1.103-RXN; KEGG R00063
Comment: Published in: "Purification and properties of 1-(hydroxycinnamoyl)-glucose-1-(hydroxycinnamoyl)-glucose hydroxycinnamoyl-transferase from radish seedlings." Dahlbender, B. and Strack, D. Phytochemistry 25, 1043-1046 (1986).

Enzymes curated in Swiss-Prot (3 proteins, 1 organisms):
- Arabidopsis thaliana (Mouse-ear cress): SCPL9, Serine carboxypeptidase-like 9 (O64811); SCPL13, Serine carboxypeptidase-like 13 (Q8H780); SCPL8, Serine carboxypeptidase-like 8 (Q8RUW5; physiological direction left-to-right; experimental; PMID:10948250, PMID:17600138, PMID:19969522)

Literature: PMID:17600138
